demethoxyfumitremorgin C
Homo sapiens, Comparative Toxicogenomics Database, MeSH C100698

Demethoxyfumitremorgin C results in decreased expression of protein:
- AKT1, BCL2, BCL2L1 (PMID 28359723)

Demethoxyfumitremorgin C results in increased activity of protein:
- CASP3, CASP8, CASP9 (PMID 28359723)

Demethoxyfumitremorgin C results in increased expression of protein:
- BAX (PMID 28359723)

Demethoxyfumitremorgin C results in increased cleavage of protein:
- PARP1 (PMID 28359723)

Effects on cell and tissue processes:
- demethoxyfumitremorgin C results in increased apoptotic process, in Prostate, Cell Line, Tumor (PMID 28359723)
- benzoylcarbonyl-aspartyl-glutamyl-valyl-aspartyl-fluoromethyl ketone inhibits the reaction [demethoxyfumitremorgin C results in decreased cell population proliferation], in Prostate, Cell Line, Tumor (PMID 28359723)
- benzyloxycarbonyl-isoleucyl-glutamyl-threonyl-aspartic acid fluoromethyl ketone inhibits the reaction [demethoxyfumitremorgin C results in decreased cell population proliferation], in Prostate, Cell Line, Tumor (PMID 28359723)
- benzyloxycarbonyl-leucyl-glutamyl-histidyl-aspartic acid fluoromethyl ketone inhibits the reaction [demethoxyfumitremorgin C results in decreased cell population proliferation], in Prostate, Cell Line, Tumor (PMID 28359723)
- demethoxyfumitremorgin C results in decreased cell population proliferation, in Prostate, Cell Line, Tumor (PMID 28359723)
- demethoxyfumitremorgin C affects regulation of mitochondrial membrane potential, in Prostate, Cell Line, Tumor (PMID 28359723)
